Caption: Proposed metabolic pathway of β-methylphenethylamine
Paper: Analysis of β-Methylphenethylamine (BMPEA) and Its Novel Metabolites in Rat Blood Using MMSPE and UPLC-qTOF-MS. Ahmad Alamir, et al. Toxics. 2025 Dec;13(12). PMC12737750, F9
Pathway figure: Analysis of Beta-Methylphenethylamine (BMPEA) and Its Novel Metabolites in Rat Blood Using MMSPE and UPLC-qTOF-MS
